Drug: Elenbecestat (JAN/USAN)
KEGG drug D11509

Properties
Formula: C19H18F3N5O2S
Exact mass: 437.1133
Mol weight: 437.44

Efficacy
Dementia therapeutic agent, beta-Secretase inhibitor

Targets
BACE

Pathways of the targets
Alzheimer disease (hsa05010)

Classification
Target-based classification of drugs > Peptidases and inhibitors > Aspartic peptidases > Pepsin family > BACE

Comment
Treatment of mild cognitive impairment and mild dementia due to Alzheimer's disease

Cross-references
CAS: 1388651-30-6
PubChem: 384585485
